Enkephalin, Leucine
Canis lupus familiaris, Comparative Toxicogenomics Database, MeSH D004743

Effects on cell and tissue processes:
- Enkephalin, Leucine results in increased regulation of blood pressure, in Cardiovascular System (PMID 6295713)
- Naloxone inhibits the reaction [Enkephalin, Leucine results in increased regulation of blood pressure], in Cardiovascular System (PMID 6295713)
- Prazosin promotes the reaction [Enkephalin, Leucine results in increased regulation of blood pressure], in Cardiovascular System (PMID 6295713)
- Propranolol inhibits the reaction [Enkephalin, Leucine results in increased regulation of blood pressure], in Cardiovascular System (PMID 6295713)
- Clonidine inhibits the reaction [Enkephalin, Leucine results in increased regulation of heart rate], in Cardiovascular System (PMID 6295713)
- Enkephalin, Leucine results in increased regulation of heart rate, in Cardiovascular System (PMID 6295713)
- Naloxone inhibits the reaction [Enkephalin, Leucine results in increased regulation of heart rate], in Cardiovascular System (PMID 6295713)
